Pathway figure: PI3K/Akt/mTOR signaling pathway [[]]
Paper: Akt inhibitors: mechanism of action and implications for anticancer therapeutics. Jaikrit Bhutani, et al. Infect Agent Cancer. 2013;8:49-49. PMC4028840, F1
Text mining of the figure suggests these Homo sapiens genes: PDK1, PTEN, IRS1, RHEB, TSC2, TSC1

Caption: The PI3K/Akt/mTOR signaling pathway [[]].
